Pathway: L-histidine biosynthesis
Organism: Legionella pneumophila (strain Lens)

Class: Amino-acid biosynthesis

Sub-pathway: L-histidine from 5-phospho-alpha-D-ribose 1-diphosphate
Step 4 of 9: 1-(5-phosphoribosyl)-5-[(5-phosphoribosylamino)methylideneamino] imidazole-4-carboxamide isomerase, gene hisA (lpl1203), UniProt Q5WX95, EC 5.3.1.16
  1-(5-phospho-beta-D-ribosyl)-5-[(5-phospho-beta-D-ribosylamino)methylideneamino]imidazole-4-carboxamide = 5-[(5-phospho-1-deoxy-D-ribulos-1-ylimino)methylamino]-1-(5-phospho-beta-D-ribosyl)imidazole-4-carboxamide [RHEA:15469]
  Location: Cytoplasm
  Evidence for the pathway: by sequence model
Step 5 of 9: Imidazole glycerol phosphate synthase subunit HisH 1, gene hisH1 (lpl0787), UniProt Q5WYE9, EC 4.3.2.10, 3.5.1.2
  5-[(5-phospho-1-deoxy-D-ribulos-1-ylimino)methylamino]-1-(5-phospho-beta-D-ribosyl)imidazole-4-carboxamide + L-glutamine = D-erythro-1-(imidazol-4-yl)glycerol 3-phosphate + 5-amino-1-(5-phospho-beta-D-ribosyl)imidazole-4-carboxamide + L-glutamate + H(+) [RHEA:24793]
  L-glutamine + H2O = L-glutamate + NH4(+) [RHEA:15889]
  Location: Cytoplasm
  Function: IGPS catalyzes the conversion of PRFAR and glutamine to IGP, AICAR and glutamate. The HisH subunit provides the glutamine amidotransferase activity that produces the ammonia necessary to HisF for the synthesis of IGP and AICAR.
  Evidence for the pathway: by sequence model
Step 5 of 9: Imidazole glycerol phosphate synthase subunit HisH 2, gene hisH2 (lpl1204), UniProt Q5WX94, EC 4.3.2.10, 3.5.1.2
  5-[(5-phospho-1-deoxy-D-ribulos-1-ylimino)methylamino]-1-(5-phospho-beta-D-ribosyl)imidazole-4-carboxamide + L-glutamine = D-erythro-1-(imidazol-4-yl)glycerol 3-phosphate + 5-amino-1-(5-phospho-beta-D-ribosyl)imidazole-4-carboxamide + L-glutamate + H(+) [RHEA:24793]
  L-glutamine + H2O = L-glutamate + NH4(+) [RHEA:15889]
  Location: Cytoplasm
  Function: IGPS catalyzes the conversion of PRFAR and glutamine to IGP, AICAR and glutamate. The HisH subunit provides the glutamine amidotransferase activity that produces the ammonia necessary to HisF for the synthesis of IGP and AICAR.
  Evidence for the pathway: by sequence model
Step 6 of 9: Histidine biosynthesis bifunctional protein HisB, gene hisB (lpl1205), UniProt Q5WX93, EC 3.1.3.15, 4.2.1.19
  D-erythro-1-(imidazol-4-yl)glycerol 3-phosphate = 3-(imidazol-4-yl)-2-oxopropyl phosphate + H2O [RHEA:11040]
  L-histidinol phosphate + H2O = L-histidinol + phosphate [RHEA:14465]
  Cofactors: Mg(2+), Zn(2+)
  Location: Cytoplasm
  Evidence for the pathway: by sequence model
Step 7 of 9: Histidinol-phosphate aminotransferase 1, gene hisC1 (lpl1206), UniProt Q5WX92, EC 2.6.1.9
  L-histidinol phosphate + 2-oxoglutarate = 3-(imidazol-4-yl)-2-oxopropyl phosphate + L-glutamate [RHEA:23744]
  Cofactors: pyridoxal 5'-phosphate
  Evidence for the pathway: by sequence model
Step 7 of 9: Histidinol-phosphate aminotransferase 2, gene hisC2 (lpl1974), UniProt Q5WV43, EC 2.6.1.9
  L-histidinol phosphate + 2-oxoglutarate = 3-(imidazol-4-yl)-2-oxopropyl phosphate + L-glutamate [RHEA:23744]
  Cofactors: pyridoxal 5'-phosphate
  Evidence for the pathway: by sequence model
Step 8 of 9: Histidine biosynthesis bifunctional protein HisB, gene hisB (lpl1205), UniProt Q5WX93, EC 3.1.3.15, 4.2.1.19
  D-erythro-1-(imidazol-4-yl)glycerol 3-phosphate = 3-(imidazol-4-yl)-2-oxopropyl phosphate + H2O [RHEA:11040]
  L-histidinol phosphate + H2O = L-histidinol + phosphate [RHEA:14465]
  Cofactors: Mg(2+), Zn(2+)
  Location: Cytoplasm
  Evidence for the pathway: by sequence model
Step 9 of 9: Histidinol dehydrogenase, gene hisD (lpl1207), UniProt Q5WX91, EC 1.1.1.23
  L-histidinol + 2 NAD(+) + H2O = L-histidine + 2 NADH + 3 H(+) [RHEA:20641]
  Cofactors: Zn(2+)
  Evidence for the pathway: by sequence model
